1-deoxy-D-xylulose 5-phosphate biosynthesis in Treponema denticola (strain ATCC 35405 / DSM 14222 / CIP 103919 / JCM 8153 / KCTC 15104)

Class: Metabolic intermediate biosynthesis

Sub-pathway: 1-deoxy-D-xylulose 5-phosphate from D-glyceraldehyde 3-phosphate and pyruvate
Step 1 of 1: 1-deoxy-D-xylulose-5-phosphate synthase, gene dxs (TDE_1910), UniProt Q73LF4, EC 2.2.1.7
  D-glyceraldehyde 3-phosphate + pyruvate + H(+) = 1-deoxy-D-xylulose 5-phosphate + CO2 [RHEA:12605]
  Cofactors: Mg(2+), thiamine diphosphate
  Function: Catalyzes the acyloin condensation reaction between C atoms 2 and 3 of pyruvate and glyceraldehyde 3-phosphate to yield 1-deoxy-D-xylulose-5-phosphate (DXP).
  Evidence for the pathway: by sequence model
